Pathway figure: Metabolism and cell signaling in ferroptosis
Paper: Ferroptosis: mechanisms, biology, and role in disease. Xuejun Jiang, et al. Nat Rev Mol Cell Biol. ;22(4):266-282. PMC8142022, F4
Automatic matches of the figure's words to Homo sapiens gene names (unchecked): NF2, CDH1, ACSL4, BAP1

Caption: The figure depicts the regulation of ferroptosis by multiple metabolic events (such as lipogenesis, autophagy, and mitochondrial TCA cycle) and signaling pathways (such as E-cadherin-NF2-Hippo-YAP pathway, glucose-regulated AMPK signaling, and p53 and BAP1 tumor suppressor function). See text for detail. Abbreviations: TfR, transferrin receptor; PL-OOH, phospholipid hydroperoxide; PUFA-PL, phospholipid with polyunsaturated fatty acid chain; ROS, reactive oxygen species; TCA, mitochondrial TCA cycle; Gln, glutamine; Glu, glutamate; αKG, α-ketoglutarate.
